C1q Complex

Organism: Homo sapiens

Regulation
C1q Complex activates (+) Complement C4
Plasma protease C1 inhibitor activates (+) C1q Complex

Subunits
Complement C1s subcomponent precursor (C1S, UniProt P09871), EC 3.4.21.42. C1s B chain is a serine protease that combines with C1q and C1s to form C1, the first component of the classical pathway of the complement system. C1r activates C1s so that it can, in turn, activate C2 and C4
Complement C1r subcomponent (C1R, UniProt P00736), EC 3.4.21.41. C1r B chain is a serine protease that combines with C1q and C1s to form C1, the first component of the classical pathway of the complement system
Complement C1q subcomponent subunit A (C1QA, UniProt P02745). C1q associates with the proenzymes C1r and C1s to yield C1, the first component of the serum complement system. The collagen-like regions of C1q interact with the Ca(2+)-dependent C1r(2)C1s(2) proenzyme complex, and efficient activation of C1 takes place on interaction of the globular heads of C1q with the Fc regions of IgG or IgM antibody present in immune complexes
Complement C1q subcomponent subunit B (C1QB, UniProt P02746). C1q associates with the proenzymes C1r and C1s to yield C1, the first component of the serum complement system. The collagen-like regions of C1q interact with the Ca(2+)-dependent C1r(2)C1s(2) proenzyme complex, and efficient activation of C1 takes place on interaction of the globular heads of C1q with the Fc regions of IgG or IgM antibody present in immune complexes
Complement C1q subcomponent subunit C (C1QC, UniProt P02747). C1q associates with the proenzymes C1r and C1s to yield C1, the first component of the serum complement system. The collagen-like regions of C1q interact with the Ca(2+)-dependent C1r(2)C1s(2) proenzyme complex, and efficient activation of C1 takes place on interaction of the globular heads of C1q with the Fc regions of IgG or IgM antibody present in immune complexes